Fv1 (MGI:MGI:95595)
Organism: Mus musculus
Type: Gene Ontology causal activity model

Annotated activities:
- Fv1 acts causally upstream of or within response to virus [direct assay: PMID 12667816]
Other statements:
- Fv1 (located in Golgi apparatus) [direct assay: PMID 12667816]